Curated chemical-gene interactions, Comparative Toxicogenomics Database (part 20 of 110)
Organism: Homo sapiens

- [NOG protein co-treated with Panobinostat co-treated with the compound co-treated with 4-(5-benzo(1,3)dioxol-5-yl-4-pyridin-2-yl-1H-imidazol-2-yl)benzamide] results in increased expression of COL23A1 mRNA (PMID 27188386)
- [NOG protein co-treated with trichostatin A co-treated with the compound co-treated with 4-(5-benzo(1,3)dioxol-5-yl-4-pyridin-2-yl-1H-imidazol-2-yl)benzamide] results in increased expression of COL23A1 mRNA (PMID 27188386)
- [NOG protein co-treated with Valproic Acid co-treated with the compound co-treated with 4-(5-benzo(1,3)dioxol-5-yl-4-pyridin-2-yl-1H-imidazol-2-yl)benzamide] results in increased expression of COL23A1 mRNA (PMID 27188386)
- [NOG protein co-treated with Vorinostat co-treated with the compound co-treated with 4-(5-benzo(1,3)dioxol-5-yl-4-pyridin-2-yl-1H-imidazol-2-yl)benzamide] results in increased expression of COL23A1 mRNA (PMID 27188386)
- [NOG protein co-treated with trichostatin A co-treated with the compound co-treated with 4-(5-benzo(1,3)dioxol-5-yl-4-pyridin-2-yl-1H-imidazol-2-yl)benzamide] results in increased expression of COL27A1 mRNA (PMID 27188386)
- [NOG protein co-treated with entinostat co-treated with the compound co-treated with 4-(5-benzo(1,3)dioxol-5-yl-4-pyridin-2-yl-1H-imidazol-2-yl)benzamide] results in decreased expression of COL2A1 mRNA (PMID 27188386)
- [NOG protein co-treated with Phenylmercuric Acetate co-treated with the compound co-treated with 4-(5-benzo(1,3)dioxol-5-yl-4-pyridin-2-yl-1H-imidazol-2-yl)benzamide] results in increased expression of COL2A1 mRNA (PMID 27188386)
- [NOG protein co-treated with mercuric bromide co-treated with the compound co-treated with 4-(5-benzo(1,3)dioxol-5-yl-4-pyridin-2-yl-1H-imidazol-2-yl)benzamide] results in increased expression of COL3A1 mRNA (PMID 27188386)
- [NOG protein co-treated with Phenylmercuric Acetate co-treated with the compound co-treated with 4-(5-benzo(1,3)dioxol-5-yl-4-pyridin-2-yl-1H-imidazol-2-yl)benzamide] results in increased expression of COL3A1 mRNA (PMID 27188386)
- [NOG protein co-treated with Phenylmercuric Acetate co-treated with the compound co-treated with 4-(5-benzo(1,3)dioxol-5-yl-4-pyridin-2-yl-1H-imidazol-2-yl)benzamide] results in increased expression of COL4A1 mRNA (PMID 27188386)
- [NOG protein co-treated with Valproic Acid co-treated with the compound co-treated with 4-(5-benzo(1,3)dioxol-5-yl-4-pyridin-2-yl-1H-imidazol-2-yl)benzamide] results in decreased expression of COL4A3 mRNA (PMID 27188386)
- [NOG protein co-treated with Vorinostat co-treated with the compound co-treated with 4-(5-benzo(1,3)dioxol-5-yl-4-pyridin-2-yl-1H-imidazol-2-yl)benzamide] results in increased expression of COL4A3 mRNA (PMID 27188386)
- [NOG protein co-treated with Vorinostat co-treated with the compound co-treated with 4-(5-benzo(1,3)dioxol-5-yl-4-pyridin-2-yl-1H-imidazol-2-yl)benzamide] results in increased expression of COL4A4 mRNA (PMID 27188386)
- [NOG protein co-treated with Valproic Acid co-treated with the compound co-treated with 4-(5-benzo(1,3)dioxol-5-yl-4-pyridin-2-yl-1H-imidazol-2-yl)benzamide] results in decreased expression of COL4A6 mRNA (PMID 27188386)
- [NOG protein co-treated with trichostatin A co-treated with the compound co-treated with 4-(5-benzo(1,3)dioxol-5-yl-4-pyridin-2-yl-1H-imidazol-2-yl)benzamide] results in increased expression of COL5A1 mRNA (PMID 27188386)
- [NOG protein co-treated with Valproic Acid co-treated with the compound co-treated with 4-(5-benzo(1,3)dioxol-5-yl-4-pyridin-2-yl-1H-imidazol-2-yl)benzamide] results in increased expression of COL5A1 mRNA (PMID 27188386)
- [NOG protein co-treated with Phenylmercuric Acetate co-treated with the compound co-treated with 4-(5-benzo(1,3)dioxol-5-yl-4-pyridin-2-yl-1H-imidazol-2-yl)benzamide] results in increased expression of COL5A2 mRNA (PMID 27188386)
- [NOG protein co-treated with trichostatin A co-treated with the compound co-treated with 4-(5-benzo(1,3)dioxol-5-yl-4-pyridin-2-yl-1H-imidazol-2-yl)benzamide] results in increased expression of COL5A2 mRNA (PMID 27188386)
- [NOG protein co-treated with Valproic Acid co-treated with the compound co-treated with 4-(5-benzo(1,3)dioxol-5-yl-4-pyridin-2-yl-1H-imidazol-2-yl)benzamide] results in increased expression of COL5A2 mRNA (PMID 27188386)
- [NOG protein co-treated with entinostat co-treated with the compound co-treated with 4-(5-benzo(1,3)dioxol-5-yl-4-pyridin-2-yl-1H-imidazol-2-yl)benzamide] results in increased expression of COL5A3 mRNA (PMID 27188386)
- [NOG protein co-treated with Panobinostat co-treated with the compound co-treated with 4-(5-benzo(1,3)dioxol-5-yl-4-pyridin-2-yl-1H-imidazol-2-yl)benzamide] results in increased expression of COL5A3 mRNA (PMID 27188386)
- [NOG protein co-treated with trichostatin A co-treated with the compound co-treated with 4-(5-benzo(1,3)dioxol-5-yl-4-pyridin-2-yl-1H-imidazol-2-yl)benzamide] results in increased expression of COL5A3 mRNA (PMID 27188386)
- [NOG protein co-treated with Valproic Acid co-treated with the compound co-treated with 4-(5-benzo(1,3)dioxol-5-yl-4-pyridin-2-yl-1H-imidazol-2-yl)benzamide] results in increased expression of COL5A3 mRNA (PMID 27188386)
- [NOG protein co-treated with entinostat co-treated with the compound co-treated with 4-(5-benzo(1,3)dioxol-5-yl-4-pyridin-2-yl-1H-imidazol-2-yl)benzamide] results in increased expression of COL6A1 mRNA (PMID 27188386)
- [NOG protein co-treated with Panobinostat co-treated with the compound co-treated with 4-(5-benzo(1,3)dioxol-5-yl-4-pyridin-2-yl-1H-imidazol-2-yl)benzamide] results in increased expression of COL6A1 mRNA (PMID 27188386)
- [NOG protein co-treated with trichostatin A co-treated with the compound co-treated with 4-(5-benzo(1,3)dioxol-5-yl-4-pyridin-2-yl-1H-imidazol-2-yl)benzamide] results in increased expression of COL6A1 mRNA (PMID 27188386)
- [NOG protein co-treated with Valproic Acid co-treated with the compound co-treated with 4-(5-benzo(1,3)dioxol-5-yl-4-pyridin-2-yl-1H-imidazol-2-yl)benzamide] results in increased expression of COL6A2 mRNA (PMID 27188386)
- [NOG protein co-treated with entinostat co-treated with the compound co-treated with 4-(5-benzo(1,3)dioxol-5-yl-4-pyridin-2-yl-1H-imidazol-2-yl)benzamide] results in increased expression of COL6A3 mRNA (PMID 27188386)
- [NOG protein co-treated with mercuric bromide co-treated with the compound co-treated with 4-(5-benzo(1,3)dioxol-5-yl-4-pyridin-2-yl-1H-imidazol-2-yl)benzamide] results in increased expression of COL6A3 mRNA (PMID 27188386)
- [NOG protein co-treated with Panobinostat co-treated with the compound co-treated with 4-(5-benzo(1,3)dioxol-5-yl-4-pyridin-2-yl-1H-imidazol-2-yl)benzamide] results in increased expression of COL6A3 mRNA (PMID 27188386)
- [NOG protein co-treated with Phenylmercuric Acetate co-treated with the compound co-treated with 4-(5-benzo(1,3)dioxol-5-yl-4-pyridin-2-yl-1H-imidazol-2-yl)benzamide] results in increased expression of COL6A3 mRNA (PMID 27188386)
- [NOG protein co-treated with trichostatin A co-treated with the compound co-treated with 4-(5-benzo(1,3)dioxol-5-yl-4-pyridin-2-yl-1H-imidazol-2-yl)benzamide] results in increased expression of COL6A3 mRNA (PMID 27188386)
- [NOG protein co-treated with Valproic Acid co-treated with the compound co-treated with 4-(5-benzo(1,3)dioxol-5-yl-4-pyridin-2-yl-1H-imidazol-2-yl)benzamide] results in increased expression of COL6A3 mRNA (PMID 27188386)
- [NOG protein co-treated with Valproic Acid co-treated with the compound co-treated with 4-(5-benzo(1,3)dioxol-5-yl-4-pyridin-2-yl-1H-imidazol-2-yl)benzamide] results in increased expression of COL6A6 mRNA (PMID 27188386)
- [NOG protein co-treated with Phenylmercuric Acetate co-treated with the compound co-treated with 4-(5-benzo(1,3)dioxol-5-yl-4-pyridin-2-yl-1H-imidazol-2-yl)benzamide] results in increased expression of COL7A1 mRNA (PMID 27188386)
- [NOG protein co-treated with mercuric bromide co-treated with the compound co-treated with 4-(5-benzo(1,3)dioxol-5-yl-4-pyridin-2-yl-1H-imidazol-2-yl)benzamide] results in increased expression of COL8A1 mRNA (PMID 27188386)
- [NOG protein co-treated with Phenylmercuric Acetate co-treated with the compound co-treated with 4-(5-benzo(1,3)dioxol-5-yl-4-pyridin-2-yl-1H-imidazol-2-yl)benzamide] results in increased expression of COL8A1 mRNA (PMID 27188386)
- [NOG protein co-treated with entinostat co-treated with the compound co-treated with 4-(5-benzo(1,3)dioxol-5-yl-4-pyridin-2-yl-1H-imidazol-2-yl)benzamide] results in increased expression of COL8A2 mRNA (PMID 27188386)
- [NOG protein co-treated with entinostat co-treated with the compound co-treated with 4-(5-benzo(1,3)dioxol-5-yl-4-pyridin-2-yl-1H-imidazol-2-yl)benzamide] results in decreased expression of COL9A1 mRNA (PMID 27188386)
- [NOG protein co-treated with Phenylmercuric Acetate co-treated with the compound co-treated with 4-(5-benzo(1,3)dioxol-5-yl-4-pyridin-2-yl-1H-imidazol-2-yl)benzamide] results in decreased expression of COL9A1 mRNA (PMID 27188386)
- [NOG protein co-treated with Valproic Acid co-treated with the compound co-treated with 4-(5-benzo(1,3)dioxol-5-yl-4-pyridin-2-yl-1H-imidazol-2-yl)benzamide] results in decreased expression of COL9A1 mRNA (PMID 27188386)
- [NOG protein co-treated with Valproic Acid co-treated with the compound co-treated with 4-(5-benzo(1,3)dioxol-5-yl-4-pyridin-2-yl-1H-imidazol-2-yl)benzamide] results in increased expression of COL9A2 mRNA (PMID 27188386)
- [NOG protein co-treated with Vorinostat co-treated with the compound co-treated with 4-(5-benzo(1,3)dioxol-5-yl-4-pyridin-2-yl-1H-imidazol-2-yl)benzamide] results in increased expression of COL9A2 mRNA (PMID 27188386)
- [NOG protein co-treated with entinostat co-treated with the compound co-treated with 4-(5-benzo(1,3)dioxol-5-yl-4-pyridin-2-yl-1H-imidazol-2-yl)benzamide] results in increased expression of COL9A3 mRNA (PMID 27188386)
- [NOG protein co-treated with methylmercuric chloride co-treated with the compound co-treated with 4-(5-benzo(1,3)dioxol-5-yl-4-pyridin-2-yl-1H-imidazol-2-yl)benzamide] results in increased expression of COL9A3 mRNA (PMID 27188386)
- [NOG protein co-treated with Panobinostat co-treated with the compound co-treated with 4-(5-benzo(1,3)dioxol-5-yl-4-pyridin-2-yl-1H-imidazol-2-yl)benzamide] results in increased expression of COL9A3 mRNA (PMID 27188386)
- [NOG protein co-treated with Panobinostat co-treated with the compound co-treated with 4-(5-benzo(1,3)dioxol-5-yl-4-pyridin-2-yl-1H-imidazol-2-yl)benzamide] results in increased expression of COLEC12 mRNA (PMID 27188386)
- [NOG protein co-treated with Phenylmercuric Acetate co-treated with the compound co-treated with 4-(5-benzo(1,3)dioxol-5-yl-4-pyridin-2-yl-1H-imidazol-2-yl)benzamide] results in increased expression of COLEC12 mRNA (PMID 27188386)
- [NOG protein co-treated with trichostatin A co-treated with the compound co-treated with 4-(5-benzo(1,3)dioxol-5-yl-4-pyridin-2-yl-1H-imidazol-2-yl)benzamide] results in increased expression of COLEC12 mRNA (PMID 27188386)
- [NOG protein co-treated with Valproic Acid co-treated with the compound co-treated with 4-(5-benzo(1,3)dioxol-5-yl-4-pyridin-2-yl-1H-imidazol-2-yl)benzamide] results in increased expression of COLEC12 mRNA (PMID 27188386)
- [NOG protein co-treated with Vorinostat co-treated with the compound co-treated with 4-(5-benzo(1,3)dioxol-5-yl-4-pyridin-2-yl-1H-imidazol-2-yl)benzamide] results in increased expression of COLEC12 mRNA (PMID 27188386)
- [NOG protein co-treated with belinostat co-treated with the compound co-treated with 4-(5-benzo(1,3)dioxol-5-yl-4-pyridin-2-yl-1H-imidazol-2-yl)benzamide] results in decreased expression of COLGALT2 mRNA (PMID 27188386)
- [NOG protein co-treated with entinostat co-treated with the compound co-treated with 4-(5-benzo(1,3)dioxol-5-yl-4-pyridin-2-yl-1H-imidazol-2-yl)benzamide] results in decreased expression of COLGALT2 mRNA (PMID 27188386)
- [NOG protein co-treated with mercuric bromide co-treated with the compound co-treated with 4-(5-benzo(1,3)dioxol-5-yl-4-pyridin-2-yl-1H-imidazol-2-yl)benzamide] results in decreased expression of COLGALT2 mRNA (PMID 27188386)
- [NOG protein co-treated with Panobinostat co-treated with the compound co-treated with 4-(5-benzo(1,3)dioxol-5-yl-4-pyridin-2-yl-1H-imidazol-2-yl)benzamide] results in decreased expression of COLGALT2 mRNA (PMID 27188386)
- [NOG protein co-treated with p-Chloromercuribenzoic Acid co-treated with the compound co-treated with 4-(5-benzo(1,3)dioxol-5-yl-4-pyridin-2-yl-1H-imidazol-2-yl)benzamide] results in decreased expression of COLGALT2 mRNA (PMID 27188386)
- [NOG protein co-treated with Valproic Acid co-treated with the compound co-treated with 4-(5-benzo(1,3)dioxol-5-yl-4-pyridin-2-yl-1H-imidazol-2-yl)benzamide] results in decreased expression of COLGALT2 mRNA (PMID 27188386)
- [NOG protein co-treated with Valproic Acid co-treated with the compound co-treated with 4-(5-benzo(1,3)dioxol-5-yl-4-pyridin-2-yl-1H-imidazol-2-yl)benzamide] results in increased expression of COMMD1 mRNA (PMID 27188386)
- [NOG protein co-treated with Valproic Acid co-treated with the compound co-treated with 4-(5-benzo(1,3)dioxol-5-yl-4-pyridin-2-yl-1H-imidazol-2-yl)benzamide] results in increased expression of COMMD9 mRNA (PMID 27188386)
- [NOG protein co-treated with belinostat co-treated with the compound co-treated with 4-(5-benzo(1,3)dioxol-5-yl-4-pyridin-2-yl-1H-imidazol-2-yl)benzamide] results in increased expression of COMTD1 mRNA (PMID 27188386)
- [NOG protein co-treated with entinostat co-treated with the compound co-treated with 4-(5-benzo(1,3)dioxol-5-yl-4-pyridin-2-yl-1H-imidazol-2-yl)benzamide] results in increased expression of COMTD1 mRNA (PMID 27188386)
- [NOG protein co-treated with Panobinostat co-treated with the compound co-treated with 4-(5-benzo(1,3)dioxol-5-yl-4-pyridin-2-yl-1H-imidazol-2-yl)benzamide] results in increased expression of COMTD1 mRNA (PMID 27188386)
- [NOG protein co-treated with Phenylmercuric Acetate co-treated with the compound co-treated with 4-(5-benzo(1,3)dioxol-5-yl-4-pyridin-2-yl-1H-imidazol-2-yl)benzamide] results in increased expression of COMTD1 mRNA (PMID 27188386)
- [NOG protein co-treated with Valproic Acid co-treated with the compound co-treated with 4-(5-benzo(1,3)dioxol-5-yl-4-pyridin-2-yl-1H-imidazol-2-yl)benzamide] results in increased expression of COMTD1 mRNA (PMID 27188386)
- [NOG protein co-treated with p-Chloromercuribenzoic Acid co-treated with the compound co-treated with 4-(5-benzo(1,3)dioxol-5-yl-4-pyridin-2-yl-1H-imidazol-2-yl)benzamide] results in increased expression of COPG2IT1 mRNA (PMID 27188386)
- [NOG protein co-treated with mercuric bromide co-treated with the compound co-treated with 4-(5-benzo(1,3)dioxol-5-yl-4-pyridin-2-yl-1H-imidazol-2-yl)benzamide] results in decreased expression of COPS8 mRNA (PMID 27188386)
- [NOG protein co-treated with trichostatin A co-treated with the compound co-treated with 4-(5-benzo(1,3)dioxol-5-yl-4-pyridin-2-yl-1H-imidazol-2-yl)benzamide] results in decreased expression of COPS8 mRNA (PMID 27188386)
- [NOG protein co-treated with Valproic Acid co-treated with the compound co-treated with 4-(5-benzo(1,3)dioxol-5-yl-4-pyridin-2-yl-1H-imidazol-2-yl)benzamide] results in decreased expression of COQ2 mRNA (PMID 27188386)
- [NOG protein co-treated with Valproic Acid co-treated with the compound co-treated with 4-(5-benzo(1,3)dioxol-5-yl-4-pyridin-2-yl-1H-imidazol-2-yl)benzamide] results in increased expression of CORO1A mRNA (PMID 27188386)
- [NOG protein co-treated with Valproic Acid co-treated with the compound co-treated with 4-(5-benzo(1,3)dioxol-5-yl-4-pyridin-2-yl-1H-imidazol-2-yl)benzamide] results in increased expression of CORO1C mRNA (PMID 27188386)
- [NOG protein co-treated with entinostat co-treated with the compound co-treated with 4-(5-benzo(1,3)dioxol-5-yl-4-pyridin-2-yl-1H-imidazol-2-yl)benzamide] results in increased expression of CORO2A mRNA (PMID 27188386)
- [NOG protein co-treated with Panobinostat co-treated with the compound co-treated with 4-(5-benzo(1,3)dioxol-5-yl-4-pyridin-2-yl-1H-imidazol-2-yl)benzamide] results in increased expression of CORO2A mRNA (PMID 27188386)
- [NOG protein co-treated with Phenylmercuric Acetate co-treated with the compound co-treated with 4-(5-benzo(1,3)dioxol-5-yl-4-pyridin-2-yl-1H-imidazol-2-yl)benzamide] results in increased expression of CORO2A mRNA (PMID 27188386)
- [NOG protein co-treated with trichostatin A co-treated with the compound co-treated with 4-(5-benzo(1,3)dioxol-5-yl-4-pyridin-2-yl-1H-imidazol-2-yl)benzamide] results in increased expression of CORO2A mRNA (PMID 27188386)
- [NOG protein co-treated with Valproic Acid co-treated with the compound co-treated with 4-(5-benzo(1,3)dioxol-5-yl-4-pyridin-2-yl-1H-imidazol-2-yl)benzamide] results in increased expression of CORO2A mRNA (PMID 27188386)
- [NOG protein co-treated with Vorinostat co-treated with the compound co-treated with 4-(5-benzo(1,3)dioxol-5-yl-4-pyridin-2-yl-1H-imidazol-2-yl)benzamide] results in increased expression of CORO2A mRNA (PMID 27188386)
- [NOG protein co-treated with Vorinostat co-treated with the compound co-treated with 4-(5-benzo(1,3)dioxol-5-yl-4-pyridin-2-yl-1H-imidazol-2-yl)benzamide] results in increased expression of CORO7 mRNA (PMID 27188386)
- [NOG protein co-treated with methylmercuric chloride co-treated with the compound co-treated with 4-(5-benzo(1,3)dioxol-5-yl-4-pyridin-2-yl-1H-imidazol-2-yl)benzamide] results in increased expression of COTL1 mRNA (PMID 27188386)
- [NOG protein co-treated with Phenylmercuric Acetate co-treated with the compound co-treated with 4-(5-benzo(1,3)dioxol-5-yl-4-pyridin-2-yl-1H-imidazol-2-yl)benzamide] results in increased expression of COTL1 mRNA (PMID 27188386)
- [NOG protein co-treated with entinostat co-treated with the compound co-treated with 4-(5-benzo(1,3)dioxol-5-yl-4-pyridin-2-yl-1H-imidazol-2-yl)benzamide] results in decreased expression of COX11 mRNA (PMID 27188386)
- [NOG protein co-treated with Valproic Acid co-treated with the compound co-treated with 4-(5-benzo(1,3)dioxol-5-yl-4-pyridin-2-yl-1H-imidazol-2-yl)benzamide] results in decreased expression of COX19 mRNA (PMID 27188386)
- [NOG protein co-treated with Valproic Acid co-treated with the compound co-treated with 4-(5-benzo(1,3)dioxol-5-yl-4-pyridin-2-yl-1H-imidazol-2-yl)benzamide] results in increased expression of COX7B mRNA (PMID 27188386)
- [NOG protein co-treated with Phenylmercuric Acetate co-treated with the compound co-treated with 4-(5-benzo(1,3)dioxol-5-yl-4-pyridin-2-yl-1H-imidazol-2-yl)benzamide] results in decreased expression of CPAMD8 mRNA (PMID 27188386)
- [NOG protein co-treated with trichostatin A co-treated with the compound co-treated with 4-(5-benzo(1,3)dioxol-5-yl-4-pyridin-2-yl-1H-imidazol-2-yl)benzamide] results in decreased expression of CPAP mRNA (PMID 27188386)
- [NOG protein co-treated with trichostatin A co-treated with the compound co-treated with 4-(5-benzo(1,3)dioxol-5-yl-4-pyridin-2-yl-1H-imidazol-2-yl)benzamide] results in decreased expression of CPD mRNA (PMID 27188386)
- [NOG protein co-treated with mercuric bromide co-treated with the compound co-treated with 4-(5-benzo(1,3)dioxol-5-yl-4-pyridin-2-yl-1H-imidazol-2-yl)benzamide] results in increased expression of CPE mRNA (PMID 27188386)
- [NOG protein co-treated with Panobinostat co-treated with the compound co-treated with 4-(5-benzo(1,3)dioxol-5-yl-4-pyridin-2-yl-1H-imidazol-2-yl)benzamide] results in increased expression of CPE mRNA (PMID 27188386)
- [NOG protein co-treated with Phenylmercuric Acetate co-treated with the compound co-treated with 4-(5-benzo(1,3)dioxol-5-yl-4-pyridin-2-yl-1H-imidazol-2-yl)benzamide] results in increased expression of CPE mRNA (PMID 27188386)
- [NOG protein co-treated with trichostatin A co-treated with the compound co-treated with 4-(5-benzo(1,3)dioxol-5-yl-4-pyridin-2-yl-1H-imidazol-2-yl)benzamide] results in increased expression of CPE mRNA (PMID 27188386)
- [NOG protein co-treated with Valproic Acid co-treated with the compound co-treated with 4-(5-benzo(1,3)dioxol-5-yl-4-pyridin-2-yl-1H-imidazol-2-yl)benzamide] results in increased expression of CPE mRNA (PMID 27188386)
- [NOG protein co-treated with Vorinostat co-treated with the compound co-treated with 4-(5-benzo(1,3)dioxol-5-yl-4-pyridin-2-yl-1H-imidazol-2-yl)benzamide] results in increased expression of CPE mRNA (PMID 27188386)
- [NOG protein co-treated with entinostat co-treated with the compound co-treated with 4-(5-benzo(1,3)dioxol-5-yl-4-pyridin-2-yl-1H-imidazol-2-yl)benzamide] results in increased expression of CPEB1 mRNA (PMID 27188386)
- [NOG protein co-treated with mercuric bromide co-treated with the compound co-treated with 4-(5-benzo(1,3)dioxol-5-yl-4-pyridin-2-yl-1H-imidazol-2-yl)benzamide] results in increased expression of CPEB2 mRNA (PMID 27188386)
- [NOG protein co-treated with methylmercuric chloride co-treated with the compound co-treated with 4-(5-benzo(1,3)dioxol-5-yl-4-pyridin-2-yl-1H-imidazol-2-yl)benzamide] results in increased expression of CPEB2 mRNA (PMID 27188386)
- [NOG protein co-treated with p-Chloromercuribenzoic Acid co-treated with the compound co-treated with 4-(5-benzo(1,3)dioxol-5-yl-4-pyridin-2-yl-1H-imidazol-2-yl)benzamide] results in increased expression of CPEB2 mRNA (PMID 27188386)
- [NOG protein co-treated with Phenylmercuric Acetate co-treated with the compound co-treated with 4-(5-benzo(1,3)dioxol-5-yl-4-pyridin-2-yl-1H-imidazol-2-yl)benzamide] results in increased expression of CPEB2 mRNA (PMID 27188386)
- [NOG protein co-treated with Thimerosal co-treated with the compound co-treated with 4-(5-benzo(1,3)dioxol-5-yl-4-pyridin-2-yl-1H-imidazol-2-yl)benzamide] results in decreased expression of CPEB2 mRNA (PMID 27188386)
- [NOG protein co-treated with trichostatin A co-treated with the compound co-treated with 4-(5-benzo(1,3)dioxol-5-yl-4-pyridin-2-yl-1H-imidazol-2-yl)benzamide] results in increased expression of CPEB2 mRNA (PMID 27188386)
- [NOG protein co-treated with Phenylmercuric Acetate co-treated with the compound co-treated with 4-(5-benzo(1,3)dioxol-5-yl-4-pyridin-2-yl-1H-imidazol-2-yl)benzamide] results in increased expression of CPEB4 mRNA (PMID 27188386)
- [NOG protein co-treated with Panobinostat co-treated with the compound co-treated with 4-(5-benzo(1,3)dioxol-5-yl-4-pyridin-2-yl-1H-imidazol-2-yl)benzamide] results in increased expression of CPED1 mRNA (PMID 27188386)
- [NOG protein co-treated with trichostatin A co-treated with the compound co-treated with 4-(5-benzo(1,3)dioxol-5-yl-4-pyridin-2-yl-1H-imidazol-2-yl)benzamide] results in increased expression of CPED1 mRNA (PMID 27188386)
- [NOG protein co-treated with Valproic Acid co-treated with the compound co-treated with 4-(5-benzo(1,3)dioxol-5-yl-4-pyridin-2-yl-1H-imidazol-2-yl)benzamide] results in increased expression of CPED1 mRNA (PMID 27188386)
- [NOG protein co-treated with Vorinostat co-treated with the compound co-treated with 4-(5-benzo(1,3)dioxol-5-yl-4-pyridin-2-yl-1H-imidazol-2-yl)benzamide] results in increased expression of CPED1 mRNA (PMID 27188386)
- [NOG protein co-treated with Phenylmercuric Acetate co-treated with the compound co-treated with 4-(5-benzo(1,3)dioxol-5-yl-4-pyridin-2-yl-1H-imidazol-2-yl)benzamide] results in increased expression of CPM mRNA (PMID 27188386)
- [NOG protein co-treated with trichostatin A co-treated with the compound co-treated with 4-(5-benzo(1,3)dioxol-5-yl-4-pyridin-2-yl-1H-imidazol-2-yl)benzamide] results in decreased expression of CPNE2 mRNA (PMID 27188386)
- [NOG protein co-treated with trichostatin A co-treated with the compound co-treated with 4-(5-benzo(1,3)dioxol-5-yl-4-pyridin-2-yl-1H-imidazol-2-yl)benzamide] results in decreased expression of CPNE3 mRNA (PMID 27188386)
- [NOG protein co-treated with belinostat co-treated with the compound co-treated with 4-(5-benzo(1,3)dioxol-5-yl-4-pyridin-2-yl-1H-imidazol-2-yl)benzamide] results in increased expression of CPNE4 mRNA (PMID 27188386)
- [NOG protein co-treated with entinostat co-treated with the compound co-treated with 4-(5-benzo(1,3)dioxol-5-yl-4-pyridin-2-yl-1H-imidazol-2-yl)benzamide] results in increased expression of CPNE4 mRNA (PMID 27188386)
- [NOG protein co-treated with Panobinostat co-treated with the compound co-treated with 4-(5-benzo(1,3)dioxol-5-yl-4-pyridin-2-yl-1H-imidazol-2-yl)benzamide] results in increased expression of CPNE4 mRNA (PMID 27188386)
- [NOG protein co-treated with Valproic Acid co-treated with the compound co-treated with 4-(5-benzo(1,3)dioxol-5-yl-4-pyridin-2-yl-1H-imidazol-2-yl)benzamide] results in increased expression of CPNE4 mRNA (PMID 27188386)
- [NOG protein co-treated with Phenylmercuric Acetate co-treated with the compound co-treated with 4-(5-benzo(1,3)dioxol-5-yl-4-pyridin-2-yl-1H-imidazol-2-yl)benzamide] results in increased expression of CPNE8 mRNA (PMID 27188386)
- [NOG protein co-treated with Valproic Acid co-treated with the compound co-treated with 4-(5-benzo(1,3)dioxol-5-yl-4-pyridin-2-yl-1H-imidazol-2-yl)benzamide] results in increased expression of CPNE8 mRNA (PMID 27188386)
- [NOG protein co-treated with Valproic Acid co-treated with the compound co-treated with 4-(5-benzo(1,3)dioxol-5-yl-4-pyridin-2-yl-1H-imidazol-2-yl)benzamide] results in increased expression of CPOX mRNA (PMID 27188386)
- [NOG protein co-treated with Phenylmercuric Acetate co-treated with the compound co-treated with 4-(5-benzo(1,3)dioxol-5-yl-4-pyridin-2-yl-1H-imidazol-2-yl)benzamide] results in increased expression of CPQ mRNA (PMID 27188386)
- [NOG protein co-treated with trichostatin A co-treated with the compound co-treated with 4-(5-benzo(1,3)dioxol-5-yl-4-pyridin-2-yl-1H-imidazol-2-yl)benzamide] results in decreased expression of CPSF2 mRNA (PMID 27188386)
- [NOG protein co-treated with Phenylmercuric Acetate co-treated with the compound co-treated with 4-(5-benzo(1,3)dioxol-5-yl-4-pyridin-2-yl-1H-imidazol-2-yl)benzamide] results in decreased expression of CPSF6 mRNA (PMID 27188386)
- [NOG protein co-treated with Valproic Acid co-treated with the compound co-treated with 4-(5-benzo(1,3)dioxol-5-yl-4-pyridin-2-yl-1H-imidazol-2-yl)benzamide] results in decreased expression of CPSF6 mRNA (PMID 27188386)
- [NOG protein co-treated with entinostat co-treated with the compound co-treated with 4-(5-benzo(1,3)dioxol-5-yl-4-pyridin-2-yl-1H-imidazol-2-yl)benzamide] results in increased expression of CPT1A mRNA (PMID 27188386)
- [NOG protein co-treated with mercuric bromide co-treated with the compound co-treated with 4-(5-benzo(1,3)dioxol-5-yl-4-pyridin-2-yl-1H-imidazol-2-yl)benzamide] results in increased expression of CPT1A mRNA (PMID 27188386)
- [NOG protein co-treated with p-Chloromercuribenzoic Acid co-treated with the compound co-treated with 4-(5-benzo(1,3)dioxol-5-yl-4-pyridin-2-yl-1H-imidazol-2-yl)benzamide] results in increased expression of CPT1A mRNA (PMID 27188386)
- [NOG protein co-treated with Phenylmercuric Acetate co-treated with the compound co-treated with 4-(5-benzo(1,3)dioxol-5-yl-4-pyridin-2-yl-1H-imidazol-2-yl)benzamide] results in increased expression of CPT1A mRNA (PMID 27188386)
- [NOG protein co-treated with Valproic Acid co-treated with the compound co-treated with 4-(5-benzo(1,3)dioxol-5-yl-4-pyridin-2-yl-1H-imidazol-2-yl)benzamide] results in increased expression of CPT1A mRNA (PMID 27188386)
- [NOG protein co-treated with trichostatin A co-treated with the compound co-treated with 4-(5-benzo(1,3)dioxol-5-yl-4-pyridin-2-yl-1H-imidazol-2-yl)benzamide] results in decreased expression of CPT1C mRNA (PMID 27188386)
- [NOG protein co-treated with Phenylmercuric Acetate co-treated with the compound co-treated with 4-(5-benzo(1,3)dioxol-5-yl-4-pyridin-2-yl-1H-imidazol-2-yl)benzamide] results in increased expression of CPVL mRNA (PMID 27188386)
- [NOG protein co-treated with trichostatin A co-treated with the compound co-treated with 4-(5-benzo(1,3)dioxol-5-yl-4-pyridin-2-yl-1H-imidazol-2-yl)benzamide] results in increased expression of CPVL mRNA (PMID 27188386)
- [NOG protein co-treated with Valproic Acid co-treated with the compound co-treated with 4-(5-benzo(1,3)dioxol-5-yl-4-pyridin-2-yl-1H-imidazol-2-yl)benzamide] results in increased expression of CPVL mRNA (PMID 27188386)
- [NOG protein co-treated with entinostat co-treated with the compound co-treated with 4-(5-benzo(1,3)dioxol-5-yl-4-pyridin-2-yl-1H-imidazol-2-yl)benzamide] results in increased expression of CPXM2 mRNA (PMID 27188386)
- [NOG protein co-treated with mercuric bromide co-treated with the compound co-treated with 4-(5-benzo(1,3)dioxol-5-yl-4-pyridin-2-yl-1H-imidazol-2-yl)benzamide] results in increased expression of CPXM2 mRNA (PMID 27188386)
- [NOG protein co-treated with Panobinostat co-treated with the compound co-treated with 4-(5-benzo(1,3)dioxol-5-yl-4-pyridin-2-yl-1H-imidazol-2-yl)benzamide] results in increased expression of CPXM2 mRNA (PMID 27188386)
- [NOG protein co-treated with Phenylmercuric Acetate co-treated with the compound co-treated with 4-(5-benzo(1,3)dioxol-5-yl-4-pyridin-2-yl-1H-imidazol-2-yl)benzamide] results in increased expression of CPXM2 mRNA (PMID 27188386)
- [NOG protein co-treated with trichostatin A co-treated with the compound co-treated with 4-(5-benzo(1,3)dioxol-5-yl-4-pyridin-2-yl-1H-imidazol-2-yl)benzamide] results in increased expression of CPXM2 mRNA (PMID 27188386)
- [NOG protein co-treated with Valproic Acid co-treated with the compound co-treated with 4-(5-benzo(1,3)dioxol-5-yl-4-pyridin-2-yl-1H-imidazol-2-yl)benzamide] results in increased expression of CPXM2 mRNA (PMID 27188386)
- [NOG protein co-treated with belinostat co-treated with the compound co-treated with 4-(5-benzo(1,3)dioxol-5-yl-4-pyridin-2-yl-1H-imidazol-2-yl)benzamide] results in increased expression of CR1L mRNA (PMID 27188386)

Compound: dorsomorphin (MeSH C516138)
